IMP2 (SGD:S000004638)
GO-CAM causal activity model. Organism: Saccharomyces cerevisiae S288C.

Annotated activities:
- IMP2 has endopeptidase activity [PMID 8266095]
- IMP2 acts in protein localization to mitochondrion [PMID 8266095]
Other statements:
- IMP2 (part of mitochondrial inner membrane peptidase complex) [PMID 8266095]